SERTAD1 (Homo sapiens): relations recorded in Comparative Toxicogenomics Database
Gene-to-gene relations here were derived automatically, often by joining two papers through a shared chemical. They need not mean that one gene acts on the other.

SERTAD1 has its expression controlled by INS [PMID 28628672]; NOG [PMID 27188386]; TP53 [PMID 15016801].
SERTAD1 has its state changed by AQP7 [PMID 11972053, 32406909]; AQP9 [PMID 11972053, 19341753, 32406909]; AS3MT [PMID 28537708, 32406909]; CTSL [PMID 23968587, 32406909]; GSTO1 [PMID 16930657, 32406909]; PNP [PMID 12928150, 19248796, 32406909]; SLCO1B1 [PMID 16479312, 32406909].
SERTAD1 is affected by (-)-demecolcine [PMID 23649840]; (-)-epigallocatechin 3-gallate [PMID 22079256]; 3-isobutyl-1-methyl-7H-xanthine [PMID 28628672]; 5-aza-2'-deoxycytidine [PMID 23300844]; 5-fluorouracil [PMID 16557594, 16584549]; CGP 52608 [PMID 28238834]; Copper [PMID 20971185, 24690739]; Delta(9)-tetrahydrocannabinol [PMID 29691375]; Lactic Acid [PMID 30851411]; Licochalcone B [PMID 33647349]; N(alpha)-methyl-L-tryptophan [PMID 31054353]; N-Nitrosopyrrolidine [PMID 32234424]; Silver [PMID 26014281]; Zinc deficiency [PMID 18593933]; acrylamide [PMID 32763439]; aflatoxin B1 [PMID 19770486, 20106945, 21632981, 21641981, 22100608, 27153756]; all-trans-retinoic acid [PMID 23724009, 33167477]; antimycin A [PMID 33512557]; aristolochic acid A [PMID 33212167]; arsenite(3-) [PMID 32406909]; atrazine [PMID 22378314]; azathioprine [PMID 22623647]; benzene [PMID 21843810]; benzo[a]pyrene [PMID 15034205, 19770486, 20064835, 20106945, 21569818, 21632981 and 3 more]; benzo[a]pyrene diol epoxide I [PMID 19150397, 20382639].
SERTAD1 is affected by bis(2-chloroethyl) sulfide [PMID 25102026]; bisphenol A [PMID 28628672]; butanal [PMID 26079696]; cadmium atom [PMID 31738976]; cadmium dichloride [PMID 25596134]; chloroacetaldehyde [PMID 25596134]; chloropicrin [PMID 26352163]; cidofovir anhydrous [PMID 25596134]; cisplatin [PMID 19561079, 21532991, 21603599, 23300844, 25596134, 27594783 and 1 more]; clodronic acid [PMID 25596134]; copper(II) sulfate [PMID 19549813]; crocidolite asbestos [PMID 18687144]; cyclosporin A [PMID 25562108, 25596134]; cylindrospermopsin [PMID 24921660]; cytarabine [PMID 21198554]; dexamethasone [PMID 28628672]; dicrotophos [PMID 28302478]; diethyl maleate [PMID 33545341]; dioxygen [PMID 25596134]; disulfiram [PMID 24690739]; dorsomorphin [PMID 27188386]; ethyl methanesulfonate [PMID 23649840]; fenpyroximate [PMID 33512557]; folic acid [PMID 24657277]; formaldehyde [PMID 20655997, 23416264, 23649840].
SERTAD1 is affected by ifosfamide [PMID 25596134]; indometacin [PMID 28628672]; irinotecan [PMID 20185912]; methotrexate [PMID 24657277]; methyl methanesulfonate [PMID 23649840]; methylisothiazolinone [PMID 31629900]; methylmercury chloride [PMID 28001369]; nickel atom [PMID 25583101]; ochratoxin A [PMID 30559759]; ozone [PMID 35430440]; p-chloromercuribenzoic acid [PMID 26272509, 27188386]; paracetamol [PMID 21420995, 29067470, 33387578]; pentanal [PMID 26079696]; picoxystrobin [PMID 33512557]; potassium bromate [PMID 30559759]; potassium chromate [PMID 22079256]; pyrimidifen [PMID 33512557]; quercetin [PMID 21632981]; quercitrin [PMID 25193878]; rotenone [PMID 33512557]; sodium arsenite [PMID 25266719]; sunitinib [PMID 31533062]; tebufenpyrad [PMID 33512557]; temozolomide [PMID 31758290]; thapsigargin [PMID 29453283].
SERTAD1 is affected by tunicamycin [PMID 29453283]; urethane [PMID 28818685]; valproic acid [PMID 29154799]; zoledronic acid [PMID 25596134].
SERTAD1 is in a complex with G3BP1; RORA.